A mathematical model (Homo sapiens)


Species
- IL1b: initial 0.05; UniProt P01584 IL1B. Units: ng / ml
- IL1Ra: initial 25; UniProt P18510 IL1RN. Units: ng / ml
- Anakinra: initial 0; UniProt P18510 IL1RN; CHEBI:52217
- Proinsulin: initial 6.5; UniProt P01308 INS. Units: pM
- Insulin: initial 50; UniProt P01308 INS. Units: pM
- TigB: initial 0.29; GO:0030073. Units: pM min-1 (% beta-cells)-1
- B: initial 100; BTO:0000783. Units: % of healthy
- f: initial 0.0427776; GO:0030073
- Anakinrasc: initial 0; UniProt P18510 IL1RN
- Glucose: initial 5; CHEBI:17234. Units: pM
- a1c1: initial 0.122997; EFO:0004541
- rbc1: initial 8.627; CL:0000232
- a1c2: initial 0.244266; EFO:0004541
- rbc2: initial 8.50573; CL:0000232
- a1c3: initial 0.363829; EFO:0004541
- rbc3: initial 8.38617; CL:0000232
- a1c4: initial 0.481712; EFO:0004541
- rbc4: initial 8.26829; CL:0000232
- a1c5: initial 0.597938; EFO:0004541
- rbc5: initial 8.15206; CL:0000232
- a1c6: initial 0.71253; EFO:0004541
- rbc6: initial 8.03747; CL:0000232
- a1c7: initial 0.825512; EFO:0004541
- rbc7: initial 7.92449; CL:0000232
- a1c8: initial 0.936905; EFO:0004541
- rbc8: initial 7.8131; CL:0000232
- a1c9: initial 1.04673; EFO:0004541
- rbc9: initial 7.70327; CL:0000232
- a1c10: initial 1.15502; EFO:0004541
- rbc10: initial 7.59498; CL:0000232
- a1c11: initial 1.26178; EFO:0004541
- rbc11: initial 7.48822; CL:0000232
- a1c12: initial 1.36704; EFO:0004541
- rbc12: initial 7.38296; CL:0000232
- hba1c: initial 5; fixed; EFO:0004541

Reactions
1. TigB_up: (nothing) => TigB
   rate = taus * ks * (1 - vs * IL1R / (kms + IL1R))
2. TigB_down: TigB => (nothing)
   rate = taus * TigB
3. Bcell_replication: (nothing) => B
   rate = replication * B
4. Bcell_apoptosis: B => (nothing)
   rate = apoptosis * B
5. proinsulin_sec_up: (nothing) => f
   modifier: Glucose (raises the rate)
   rate = tauf * kf * (1 + vfg * Glucose^xfg / (kmfg^xfg + Glucose^xfg)) * (1 + vf * IL1R / (kmf + IL1R))
6. proinsulin_sec_down: f => (nothing)
   rate = tauf * f
7. IL1b_treatment: (nothing) => IL1b
   rate = {(1 - placebo_on) * k1 * il1bH if time < 91; otherwise (1 - placebo_on) * k2 * (il1b0 + kplacebo * time)}
8. IL1b_degradation: IL1b => (nothing)
   rate = {(1 - placebo_on) * k1 * IL1b if time < 91; otherwise (1 - placebo_on) * k2 * IL1b}
9. IL1b_placebo: (nothing) => IL1b
   rate = placebo_on * kplacebo
10. AnakinraSC_elimination: Anakinrasc => (nothing)
   rate = kab * Anakinrasc
11. Anakinra_absorption: (nothing) => Anakinra
   modifier: Anakinrasc (raises the rate)
   rate = kab * Anakinrasc / Vp
12. Anakinra_elimination: Anakinra => (nothing)
   rate = CL / Vp * Anakinra
13. Glucose_production: (nothing) => Glucose
   rate = Tgl
14. Basal_glucose_uptake: Glucose => (nothing)
   rate = Kxg * Glucose
15. Insulin_dependent_glucose_uptake: Glucose => (nothing)
   modifier: Insulin (raises the rate)
   rate = Kxgi * Insulin * Glucose
16. Proinsulin_dependent_glucose_uptake: Glucose => (nothing)
   modifier: Proinsulin (raises the rate)
   rate = 0.1 * Kxgi * Proinsulin * Glucose
17. Glucose_dependent_insulin_secretion: (nothing) => Insulin
   modifiers: TigB (raises the rate), B (raises the rate), Glucose (raises the rate)
   rate = (Glucose / Gh)^vh / (1 + (Glucose / Gh)^vh) * TigB * B
18. Insulin_elimination: Insulin => (nothing)
   rate = Kxi * Insulin
19. Glucose_dependent_proinsulin_secretion: (nothing) => Proinsulin
   modifiers: TigB (raises the rate), B (raises the rate), f (raises the rate), Glucose (raises the rate)
   rate = f * (Glucose / Gh)^vh / (1 + (Glucose / Gh)^vh) * TigB * B
20. Proinsulin_elimination: Proinsulin => (nothing)
   rate = 0.1 * Kxi * Proinsulin

Rules and equations
- d(a1c1)/dt = Kglucose * Glucose^lambda * rbc1 - Ktr * a1c1
- d(rbc1)/dt = Kin - Ktr * rbc1 - Kglucose * Glucose^lambda * rbc1
- d(a1c2)/dt = Kglucose * Glucose^lambda * rbc2 + Ktr * a1c1 - Ktr * a1c2
- d(rbc2)/dt = Ktr * rbc1 - Ktr * rbc2 - Kglucose * Glucose^lambda * rbc2
- d(a1c3)/dt = Kglucose * Glucose^lambda * rbc3 + Ktr * a1c2 - Ktr * a1c3
- d(rbc3)/dt = Ktr * rbc2 - Ktr * rbc3 - Kglucose * Glucose^lambda * rbc3
- d(a1c4)/dt = Kglucose * Glucose^lambda * rbc4 + Ktr * a1c3 - Ktr * a1c4
- d(rbc4)/dt = Ktr * rbc3 - Ktr * rbc4 - Kglucose * Glucose^lambda * rbc4
- d(a1c5)/dt = Kglucose * Glucose^lambda * rbc5 + Ktr * a1c4 - Ktr * a1c5
- d(rbc5)/dt = Ktr * rbc4 - Ktr * rbc5 - Kglucose * Glucose^lambda * rbc5
- d(a1c6)/dt = Kglucose * Glucose^lambda * rbc6 + Ktr * a1c5 - Ktr * a1c6
- d(rbc6)/dt = Ktr * rbc5 - Ktr * rbc6 - Kglucose * Glucose^lambda * rbc6
- d(a1c7)/dt = Kglucose * Glucose^lambda * rbc7 + Ktr * a1c6 - Ktr * a1c7
- d(rbc7)/dt = Ktr * rbc6 - Ktr * rbc7 - Kglucose * Glucose^lambda * rbc7
- d(a1c8)/dt = Kglucose * Glucose^lambda * rbc8 + Ktr * a1c7 - Ktr * a1c8
- d(rbc8)/dt = Ktr * rbc7 - Ktr * rbc8 - Kglucose * Glucose^lambda * rbc8
- d(a1c9)/dt = Kglucose * Glucose^lambda * rbc9 + Ktr * a1c8 - Ktr * a1c9
- d(rbc9)/dt = Ktr * rbc8 - Ktr * rbc9 - Kglucose * Glucose^lambda * rbc9
- d(a1c10)/dt = Kglucose * Glucose^lambda * rbc10 + Ktr * a1c9 - Ktr * a1c10
- d(rbc10)/dt = Ktr * rbc9 - Ktr * rbc10 - Kglucose * Glucose^lambda * rbc10
- d(a1c11)/dt = Kglucose * Glucose^lambda * rbc11 + Ktr * a1c10 - Ktr * a1c11
- d(rbc11)/dt = Ktr * rbc10 - Ktr * rbc11 - Kglucose * Glucose^lambda * rbc11
- d(a1c12)/dt = Kglucose * Glucose^lambda * rbc12 + Ktr * a1c11 - Ktr * a1c12
- d(rbc12)/dt = Ktr * rbc11 - Ktr * rbc12 - Kglucose * Glucose^lambda * rbc12
- hba1c = 100 * (a1c1 + a1c2 + a1c3 + a1c4 + a1c5 + a1c6 + a1c7 + a1c8 + a1c9 + a1c10 + a1c11 + a1c12) / (a1c1 + a1c2 + a1c3 + a1c4 + a1c5 + a1c6 + a1c7 + a1c8 + a1c9 + a1c10 + a1c11 + a1c12 + rbc1 + rbc2 + rbc3 + rbc4 + rbc5 + rbc6 + rbc7 + rbc8 + rbc9 + rbc10 + rbc11 + rbc12)
- apoptosis = ka * (1 + vha * IL1R^xha / (kmha^xha + IL1R^xha) - vla * IL1R^xla / (kmla^xla + IL1R^xla))
- IL1R = IL1b / (IL1b + km * (1 + (IL1Ra + Anakinra) / ki))
- replication = kr * (1 - vhr * IL1R^xhr / (kmhr^xhr + IL1R^xhr) + vlr * IL1R^xlr / (kmlr^xlr + IL1R^xlr))
- PI_I = Proinsulin / Insulin

Parameters
Kxg = 1.6e-05; Kxi = 0.05; Gh = 9; vh = 4; Ktr = 0.12; Kin = 1.05; lambda = 0.743; Kglucose = 0.000292; vs = 0.7; kms = 0.021; taus = 0.5; kmf = 0.021
tauf = 0.5; vfg = 4; xfg = 4; kmfg = 9; vf = 0.4; vlr = 1.8; kmlr = 0.0011; xlr = 3; vhr = 2.7; kmhr = 0.018; xhr = 0.5; vla = 0.65
kmla = 0.00018; xla = 3; vha = 4.6; kmha = 0.155; xha = 0.666667; km = 8.5; ki = 1.7; ka = 0.000552022; kr = 0.000376393; kf = 0.00957754; ks = 0.291008; Tgl = 0.025405
Kxgi = 0.0001; il1bH = 0.05; il1b0 = 0.05; kplacebo = 0.00137; k1 = 0.2; k2 = 0.0025; kab = 3.94; CL = 432; Vp = 48; Ana_on = 1; placebo_on = 0; Anakinra_dose_counter = 0.5

Events
- Anakinra_Administration_event: when time = Anakinra_dose_counter and Anakinra_dose_counter < 91, set Anakinrasc = Anakinrasc + 100000 * Ana_on, Anakinra_dose_counter = Anakinra_dose_counter + 1

This is Palmer2014 - Effect of IL-1β-Blocking therapies in T2DM - Healthy Condition (BioModels BIOMD0000000621).

Organism: Homo sapiens
Publication: PMID 24918743
Annotated as: DOID:9352, GO:0050702

Palmer2014 - Effect of IL-1β-Blocking therapies in T2DM - Healthy Condition
This is the model with healthy state initial conditions. A few changes were made to the model equations in order to bypass the circular dependencies apparent in SBML. Coupled algebraic equations for the species Glucose, Insulin and Proinsulin were changed to reactions which represent the ordinary differential equations found in a previously published model by De Gaetano et al (2008), [MODEL1112110003]. This reference was used by the present authors for the algebraic equations. The original Mathematica code, obtained from the supplementary material of the article can be downloaded from the link below: [Palmer2014_notebook.nb].
This model is described in the article:
Effects of IL-1β-Blocking Therapies in Type 2 Diabetes Mellitus: A Quantitative Systems Pharmacology Modeling Approach to Explore Underlying Mechanisms.
Palmér R, Nyman E, Penney M, Marley A, Cedersund G, Agoram B.
CPT Pharmacometrics Syst Pharmacol. 2014 Jun 11;3:e118.
Abstract:
Recent clinical studies suggest sustained treatment effects of interleukin-1β (IL-1β)-blocking therapies in type 2 diabetes mellitus. The underlying mechanisms of these effects, however, remain underexplored. Using a quantitative systems pharmacology modeling approach, we combined ex vivo data of IL-1β effects on β-cell function and turnover with a disease progression model of the long-term interactions between insulin, glucose, and β-cell mass in type 2 diabetes mellitus. We then simulated treatment effects of the IL-1 receptor antagonist anakinra. The result was a substantial and partly sustained symptomatic improvement in β-cell function, and hence also in HbA1C, fasting plasma glucose, and proinsulin-insulin ratio, and a small increase in β-cell mass. We propose that improved β-cell function, rather than mass, is likely to explain the main IL-1β-blocking effects seen in current clinical data, but that improved β-cell mass might result in disease-modifying effects not clearly distinguishable until >1 year after treatment.